MNXR174811: ATP phosphohydrolase (disaccharide-importing)

Reaction: H(+) [side 1] + ADP [side 1] + alpha-D-Aldosyl beta-D-fructoside [side 1] + phosphate [side 1] = ATP [side 1] + alpha-D-Aldosyl beta-D-fructoside [side 2] + H2O [side 1]
Mass and charge balanced. Transport between compartments.
Compounds:
- H(+) (MNXM1; mnx:PROTON), H, charge 1, SMILES [H+]
- ADP (MNXM40333; chebi:456216), C10H12N5O10P2, charge -3, SMILES NC1=NC=NC2=C1N=CN2[C@@H]1O[C@H](COP(=O)([O-])OP(=O)([O-])[O-])[C@@H](O)[C@H]1O
- alpha-D-Aldosyl beta-D-fructoside (MNXM740298; keggC:C04219), C12H22O11, charge 0, SMILES OC[C@H]1O[C@H](O[C@]2(CO)O[C@H](CO)[C@@H](O)[C@@H]2O)C(O)C(O)C1O
- phosphate (MNXM9; chebi:43474), HO4P, charge -2, SMILES [H]OP(=O)([O-])[O-]
- ATP (MNXM3; chebi:30616), C10H12N5O13P3, charge -4, SMILES NC1=NC=NC2=C1N=CN2[C@@H]1O[C@H](COP(=O)([O-])OP(=O)([O-])OP(=O)([O-])[O-])[C@@H](O)[C@H]1O
- H2O (WATER; mnx:WATER), H2O, charge 0, SMILES [H]O[H]
EC numbers: 3.6.3.18 (Transferred entry: 7.5.2.2)

The same reaction in each source database:
- ModelSEED rxn18491 (ATP phosphohydrolase (disaccharide-importing); 3.6.3.18-RXN.ce.metaexp.CPD-10463_CPD-10463; oligosaccharide-transporting ATPase): H2O [inside] + ATP [inside] + alpha-D-Aldosyl beta-D-fructoside [outside] = ADP [inside] + Phosphate [inside] + H+ [inside] + alpha-D-Aldosyl beta-D-fructoside [inside]
